Curated chemical-gene interactions, Comparative Toxicogenomics Database
Organism: Rattus norvegicus

Effects on cell and tissue processes:
- the compound inhibits the reaction [Canagliflozin inhibits the reaction [Doxorubicin results in decreased cellular metabolic process]], in Myocytes, Cardiac, Cell Line, Transformed (PMID 39631538)
- the compound inhibits the reaction [Canagliflozin inhibits the reaction [Doxorubicin results in decreased cellular metabolic process]], in Myocytes, Cardiac, Cells, Cultured (PMID 39631538)
- BCL2 protein inhibits the reaction [the compound results in increased mitochondrial depolarization], in Fibroblasts, Cell Line, Transformed, Mitochondrial Membranes (PMID 12813466)
- the compound results in increased mitochondrial depolarization, in Fibroblasts, Cell Line, Transformed, Mitochondrial Membranes (PMID 12813466)
- BCL2 protein inhibits the reaction [the compound results in increased positive regulation of membrane permeability], in Fibroblasts, Cell Line, Transformed, Cell Membrane (PMID 12813466)
- the compound results in increased positive regulation of membrane permeability, in Fibroblasts, Cell Line, Transformed, Cell Membrane (PMID 12813466)
- the compound inhibits the reaction [Canagliflozin inhibits the reaction [[Doxorubicin results in increased protein lipidation involved in autophagosome assembly] which results in increased protein import into nucleus]], in Myocytes, Cardiac, Cell Line, Transformed (PMID 39631538)
- the compound inhibits the reaction [Canagliflozin inhibits the reaction [[Doxorubicin results in increased protein lipidation involved in autophagosome assembly] which results in increased protein import into nucleus]], in Myocytes, Cardiac, Cells, Cultured (PMID 39631538)
- the compound inhibits the reaction [Canagliflozin inhibits the reaction [Doxorubicin results in increased protein lipidation involved in autophagosome assembly]], in Myocytes, Cardiac, Cell Line, Transformed (PMID 39631538)

Compound: Hydroxychloroquine (MeSH D006886)
